4-(5-benzo(1,3)dioxol-5-yl-4-pyridin-2-yl-1H-imidazol-2-yl)benzamide (part 33 of 119)
Homo sapiens, Comparative Toxicogenomics Database, MeSH C459179

- [NOG protein co-treated with Phenylmercuric Acetate co-treated with dorsomorphin co-treated with 4-(5-benzo(1,3)dioxol-5-yl-4-pyridin-2-yl-1H-imidazol-2-yl)benzamide] results in decreased expression of ERBB2 mRNA (PMID 27188386)
- [NOG protein co-treated with entinostat co-treated with dorsomorphin co-treated with 4-(5-benzo(1,3)dioxol-5-yl-4-pyridin-2-yl-1H-imidazol-2-yl)benzamide] results in increased expression of ERBB3 mRNA (PMID 27188386)
- [NOG protein co-treated with Panobinostat co-treated with dorsomorphin co-treated with 4-(5-benzo(1,3)dioxol-5-yl-4-pyridin-2-yl-1H-imidazol-2-yl)benzamide] results in increased expression of ERBB3 mRNA (PMID 27188386)
- [NOG protein co-treated with trichostatin A co-treated with dorsomorphin co-treated with 4-(5-benzo(1,3)dioxol-5-yl-4-pyridin-2-yl-1H-imidazol-2-yl)benzamide] results in increased expression of ERBB3 mRNA (PMID 27188386)
- [NOG protein co-treated with Valproic Acid co-treated with dorsomorphin co-treated with 4-(5-benzo(1,3)dioxol-5-yl-4-pyridin-2-yl-1H-imidazol-2-yl)benzamide] results in increased expression of ERBB3 mRNA (PMID 27188386)
- [NOG protein co-treated with Vorinostat co-treated with dorsomorphin co-treated with 4-(5-benzo(1,3)dioxol-5-yl-4-pyridin-2-yl-1H-imidazol-2-yl)benzamide] results in increased expression of ERBB3 mRNA (PMID 27188386)
- [NOG protein co-treated with trichostatin A co-treated with dorsomorphin co-treated with 4-(5-benzo(1,3)dioxol-5-yl-4-pyridin-2-yl-1H-imidazol-2-yl)benzamide] results in decreased expression of ERC2 mRNA (PMID 27188386)
- [NOG protein co-treated with Valproic Acid co-treated with dorsomorphin co-treated with 4-(5-benzo(1,3)dioxol-5-yl-4-pyridin-2-yl-1H-imidazol-2-yl)benzamide] results in decreased expression of ERCC1 mRNA (PMID 27188386)
- [NOG protein co-treated with Valproic Acid co-treated with dorsomorphin co-treated with 4-(5-benzo(1,3)dioxol-5-yl-4-pyridin-2-yl-1H-imidazol-2-yl)benzamide] results in increased expression of ERCC5 mRNA (PMID 27188386)
- [NOG protein co-treated with trichostatin A co-treated with dorsomorphin co-treated with 4-(5-benzo(1,3)dioxol-5-yl-4-pyridin-2-yl-1H-imidazol-2-yl)benzamide] results in decreased expression of ERCC6L2 mRNA (PMID 27188386)
- [NOG protein co-treated with Valproic Acid co-treated with dorsomorphin co-treated with 4-(5-benzo(1,3)dioxol-5-yl-4-pyridin-2-yl-1H-imidazol-2-yl)benzamide] results in decreased expression of ERCC6L2 mRNA (PMID 27188386)
- [NOG protein co-treated with Valproic Acid co-treated with dorsomorphin co-treated with 4-(5-benzo(1,3)dioxol-5-yl-4-pyridin-2-yl-1H-imidazol-2-yl)benzamide] results in decreased expression of ERF mRNA (PMID 27188386)
- [NOG protein co-treated with entinostat co-treated with dorsomorphin co-treated with 4-(5-benzo(1,3)dioxol-5-yl-4-pyridin-2-yl-1H-imidazol-2-yl)benzamide] results in increased expression of ERFE mRNA (PMID 27188386)
- [NOG protein co-treated with Valproic Acid co-treated with dorsomorphin co-treated with 4-(5-benzo(1,3)dioxol-5-yl-4-pyridin-2-yl-1H-imidazol-2-yl)benzamide] results in increased expression of ERG mRNA (PMID 27188386)
- [NOG protein co-treated with mercuric bromide co-treated with dorsomorphin co-treated with 4-(5-benzo(1,3)dioxol-5-yl-4-pyridin-2-yl-1H-imidazol-2-yl)benzamide] results in decreased expression of ERICH1 mRNA (PMID 27188386)
- [NOG protein co-treated with p-Chloromercuribenzoic Acid co-treated with dorsomorphin co-treated with 4-(5-benzo(1,3)dioxol-5-yl-4-pyridin-2-yl-1H-imidazol-2-yl)benzamide] results in decreased expression of ERICH1 mRNA (PMID 27188386)
- [NOG protein co-treated with Phenylmercuric Acetate co-treated with dorsomorphin co-treated with 4-(5-benzo(1,3)dioxol-5-yl-4-pyridin-2-yl-1H-imidazol-2-yl)benzamide] results in decreased expression of ERICH1 mRNA (PMID 27188386)
- [NOG protein co-treated with mercuric bromide co-treated with dorsomorphin co-treated with 4-(5-benzo(1,3)dioxol-5-yl-4-pyridin-2-yl-1H-imidazol-2-yl)benzamide] results in increased expression of ERICH5 mRNA (PMID 27188386)
- [NOG protein co-treated with Phenylmercuric Acetate co-treated with dorsomorphin co-treated with 4-(5-benzo(1,3)dioxol-5-yl-4-pyridin-2-yl-1H-imidazol-2-yl)benzamide] results in increased expression of ERICH5 mRNA (PMID 27188386)
- [NOG protein co-treated with entinostat co-treated with dorsomorphin co-treated with 4-(5-benzo(1,3)dioxol-5-yl-4-pyridin-2-yl-1H-imidazol-2-yl)benzamide] results in decreased expression of ERLEC1P1 mRNA (PMID 27188386)
- [NOG protein co-treated with Panobinostat co-treated with dorsomorphin co-treated with 4-(5-benzo(1,3)dioxol-5-yl-4-pyridin-2-yl-1H-imidazol-2-yl)benzamide] results in decreased expression of ERLEC1P1 mRNA (PMID 27188386)
- [NOG protein co-treated with Phenylmercuric Acetate co-treated with dorsomorphin co-treated with 4-(5-benzo(1,3)dioxol-5-yl-4-pyridin-2-yl-1H-imidazol-2-yl)benzamide] results in decreased expression of ERLEC1P1 mRNA (PMID 27188386)
- [NOG protein co-treated with Valproic Acid co-treated with dorsomorphin co-treated with 4-(5-benzo(1,3)dioxol-5-yl-4-pyridin-2-yl-1H-imidazol-2-yl)benzamide] results in decreased expression of ERLEC1P1 mRNA (PMID 27188386)
- [LDN 193189 co-treated with 4-(5-benzo(1,3)dioxol-5-yl-4-pyridin-2-yl-1H-imidazol-2-yl)benzamide co-treated with FGF2 protein] results in increased expression of ERLIN2 protein (PMID 37664457)
- [NOG protein co-treated with Valproic Acid co-treated with dorsomorphin co-treated with 4-(5-benzo(1,3)dioxol-5-yl-4-pyridin-2-yl-1H-imidazol-2-yl)benzamide] results in decreased expression of ERMAP mRNA (PMID 27188386)
- [NOG protein co-treated with Valproic Acid co-treated with dorsomorphin co-treated with 4-(5-benzo(1,3)dioxol-5-yl-4-pyridin-2-yl-1H-imidazol-2-yl)benzamide] results in decreased expression of ERMN mRNA (PMID 27188386)
- [NOG protein co-treated with Vorinostat co-treated with dorsomorphin co-treated with 4-(5-benzo(1,3)dioxol-5-yl-4-pyridin-2-yl-1H-imidazol-2-yl)benzamide] results in increased expression of ERMN mRNA (PMID 27188386)
- [NOG protein co-treated with trichostatin A co-treated with dorsomorphin co-treated with 4-(5-benzo(1,3)dioxol-5-yl-4-pyridin-2-yl-1H-imidazol-2-yl)benzamide] results in increased expression of ERMP1 mRNA (PMID 27188386)
- [NOG protein co-treated with Valproic Acid co-treated with dorsomorphin co-treated with 4-(5-benzo(1,3)dioxol-5-yl-4-pyridin-2-yl-1H-imidazol-2-yl)benzamide] results in increased expression of ERMP1 mRNA (PMID 27188386)
- [NOG protein co-treated with Valproic Acid co-treated with dorsomorphin co-treated with 4-(5-benzo(1,3)dioxol-5-yl-4-pyridin-2-yl-1H-imidazol-2-yl)benzamide] results in increased expression of ERO1A mRNA (PMID 27188386)
- [NOG protein co-treated with mercuric bromide co-treated with dorsomorphin co-treated with 4-(5-benzo(1,3)dioxol-5-yl-4-pyridin-2-yl-1H-imidazol-2-yl)benzamide] results in decreased expression of ERO1B mRNA (PMID 27188386)
- [NOG protein co-treated with Phenylmercuric Acetate co-treated with dorsomorphin co-treated with 4-(5-benzo(1,3)dioxol-5-yl-4-pyridin-2-yl-1H-imidazol-2-yl)benzamide] results in decreased expression of ERO1B mRNA (PMID 27188386)
- [NOG protein co-treated with trichostatin A co-treated with dorsomorphin co-treated with 4-(5-benzo(1,3)dioxol-5-yl-4-pyridin-2-yl-1H-imidazol-2-yl)benzamide] results in decreased expression of ERO1B mRNA (PMID 27188386)
- [NOG protein co-treated with entinostat co-treated with dorsomorphin co-treated with 4-(5-benzo(1,3)dioxol-5-yl-4-pyridin-2-yl-1H-imidazol-2-yl)benzamide] results in decreased expression of ERP27 mRNA (PMID 27188386)
- [NOG protein co-treated with mercuric bromide co-treated with dorsomorphin co-treated with 4-(5-benzo(1,3)dioxol-5-yl-4-pyridin-2-yl-1H-imidazol-2-yl)benzamide] results in increased expression of ERP27 mRNA (PMID 27188386)
- [NOG protein co-treated with Panobinostat co-treated with dorsomorphin co-treated with 4-(5-benzo(1,3)dioxol-5-yl-4-pyridin-2-yl-1H-imidazol-2-yl)benzamide] results in increased expression of ERP27 mRNA (PMID 27188386)
- [NOG protein co-treated with p-Chloromercuribenzoic Acid co-treated with dorsomorphin co-treated with 4-(5-benzo(1,3)dioxol-5-yl-4-pyridin-2-yl-1H-imidazol-2-yl)benzamide] results in increased expression of ERP27 mRNA (PMID 27188386)
- [NOG protein co-treated with Phenylmercuric Acetate co-treated with dorsomorphin co-treated with 4-(5-benzo(1,3)dioxol-5-yl-4-pyridin-2-yl-1H-imidazol-2-yl)benzamide] results in increased expression of ERP27 mRNA (PMID 27188386)
- [NOG protein co-treated with trichostatin A co-treated with dorsomorphin co-treated with 4-(5-benzo(1,3)dioxol-5-yl-4-pyridin-2-yl-1H-imidazol-2-yl)benzamide] results in increased expression of ERP27 mRNA (PMID 27188386)
- [NOG protein co-treated with Valproic Acid co-treated with dorsomorphin co-treated with 4-(5-benzo(1,3)dioxol-5-yl-4-pyridin-2-yl-1H-imidazol-2-yl)benzamide] results in increased expression of ERP27 mRNA (PMID 27188386)
- [NOG protein co-treated with Vorinostat co-treated with dorsomorphin co-treated with 4-(5-benzo(1,3)dioxol-5-yl-4-pyridin-2-yl-1H-imidazol-2-yl)benzamide] results in increased expression of ERP27 mRNA (PMID 27188386)
- [LDN 193189 co-treated with 4-(5-benzo(1,3)dioxol-5-yl-4-pyridin-2-yl-1H-imidazol-2-yl)benzamide co-treated with FGF2 protein] results in decreased expression of ERP29 protein (PMID 37664457)
- [NOG protein co-treated with entinostat co-treated with dorsomorphin co-treated with 4-(5-benzo(1,3)dioxol-5-yl-4-pyridin-2-yl-1H-imidazol-2-yl)benzamide] results in decreased expression of ERP44 mRNA (PMID 27188386)
- [NOG protein co-treated with trichostatin A co-treated with dorsomorphin co-treated with 4-(5-benzo(1,3)dioxol-5-yl-4-pyridin-2-yl-1H-imidazol-2-yl)benzamide] results in decreased expression of ERRFI1 mRNA (PMID 27188386)
- [NOG protein co-treated with belinostat co-treated with dorsomorphin co-treated with 4-(5-benzo(1,3)dioxol-5-yl-4-pyridin-2-yl-1H-imidazol-2-yl)benzamide] results in increased expression of ERVH48-1 mRNA (PMID 27188386)
- [NOG protein co-treated with entinostat co-treated with dorsomorphin co-treated with 4-(5-benzo(1,3)dioxol-5-yl-4-pyridin-2-yl-1H-imidazol-2-yl)benzamide] results in increased expression of ERVH48-1 mRNA (PMID 27188386)
- [NOG protein co-treated with Panobinostat co-treated with dorsomorphin co-treated with 4-(5-benzo(1,3)dioxol-5-yl-4-pyridin-2-yl-1H-imidazol-2-yl)benzamide] results in increased expression of ERVH48-1 mRNA (PMID 27188386)
- [NOG protein co-treated with trichostatin A co-treated with dorsomorphin co-treated with 4-(5-benzo(1,3)dioxol-5-yl-4-pyridin-2-yl-1H-imidazol-2-yl)benzamide] results in increased expression of ERVH48-1 mRNA (PMID 27188386)
- [NOG protein co-treated with Valproic Acid co-treated with dorsomorphin co-treated with 4-(5-benzo(1,3)dioxol-5-yl-4-pyridin-2-yl-1H-imidazol-2-yl)benzamide] results in increased expression of ERVH48-1 mRNA (PMID 27188386)
- [NOG protein co-treated with Valproic Acid co-treated with dorsomorphin co-treated with 4-(5-benzo(1,3)dioxol-5-yl-4-pyridin-2-yl-1H-imidazol-2-yl)benzamide] results in increased expression of ERVMER34-1 mRNA (PMID 27188386)
- [NOG protein co-treated with entinostat co-treated with dorsomorphin co-treated with 4-(5-benzo(1,3)dioxol-5-yl-4-pyridin-2-yl-1H-imidazol-2-yl)benzamide] results in increased expression of ERVMER61-1 mRNA (PMID 27188386)
- [NOG protein co-treated with mercuric bromide co-treated with dorsomorphin co-treated with 4-(5-benzo(1,3)dioxol-5-yl-4-pyridin-2-yl-1H-imidazol-2-yl)benzamide] results in increased expression of ERVMER61-1 mRNA (PMID 27188386)
- [NOG protein co-treated with Panobinostat co-treated with dorsomorphin co-treated with 4-(5-benzo(1,3)dioxol-5-yl-4-pyridin-2-yl-1H-imidazol-2-yl)benzamide] results in increased expression of ERVMER61-1 mRNA (PMID 27188386)
- [NOG protein co-treated with Phenylmercuric Acetate co-treated with dorsomorphin co-treated with 4-(5-benzo(1,3)dioxol-5-yl-4-pyridin-2-yl-1H-imidazol-2-yl)benzamide] results in increased expression of ERVMER61-1 mRNA (PMID 27188386)
- [NOG protein co-treated with Valproic Acid co-treated with dorsomorphin co-treated with 4-(5-benzo(1,3)dioxol-5-yl-4-pyridin-2-yl-1H-imidazol-2-yl)benzamide] results in increased expression of ERVMER61-1 mRNA (PMID 27188386)
- [NOG protein co-treated with Valproic Acid co-treated with dorsomorphin co-treated with 4-(5-benzo(1,3)dioxol-5-yl-4-pyridin-2-yl-1H-imidazol-2-yl)benzamide] results in increased expression of ERVW-1 mRNA (PMID 27188386)
- [NOG protein co-treated with trichostatin A co-treated with dorsomorphin co-treated with 4-(5-benzo(1,3)dioxol-5-yl-4-pyridin-2-yl-1H-imidazol-2-yl)benzamide] results in decreased expression of ESCO1 mRNA (PMID 27188386)
- [NOG protein co-treated with trichostatin A co-treated with dorsomorphin co-treated with 4-(5-benzo(1,3)dioxol-5-yl-4-pyridin-2-yl-1H-imidazol-2-yl)benzamide] results in decreased expression of ESCO2 mRNA (PMID 27188386)
- [LDN 193189 co-treated with 4-(5-benzo(1,3)dioxol-5-yl-4-pyridin-2-yl-1H-imidazol-2-yl)benzamide co-treated with FGF2 protein] results in increased expression of ESD protein (PMID 37664457)
- [NOG protein co-treated with belinostat co-treated with dorsomorphin co-treated with 4-(5-benzo(1,3)dioxol-5-yl-4-pyridin-2-yl-1H-imidazol-2-yl)benzamide] results in increased expression of ESRG mRNA (PMID 27188386)
- [NOG protein co-treated with entinostat co-treated with dorsomorphin co-treated with 4-(5-benzo(1,3)dioxol-5-yl-4-pyridin-2-yl-1H-imidazol-2-yl)benzamide] results in increased expression of ESRG mRNA (PMID 27188386)
- [NOG protein co-treated with Panobinostat co-treated with dorsomorphin co-treated with 4-(5-benzo(1,3)dioxol-5-yl-4-pyridin-2-yl-1H-imidazol-2-yl)benzamide] results in increased expression of ESRG mRNA (PMID 27188386)
- [NOG protein co-treated with Phenylmercuric Acetate co-treated with dorsomorphin co-treated with 4-(5-benzo(1,3)dioxol-5-yl-4-pyridin-2-yl-1H-imidazol-2-yl)benzamide] results in decreased expression of ESRG mRNA (PMID 27188386)
- [NOG protein co-treated with trichostatin A co-treated with dorsomorphin co-treated with 4-(5-benzo(1,3)dioxol-5-yl-4-pyridin-2-yl-1H-imidazol-2-yl)benzamide] results in increased expression of ESRG mRNA (PMID 27188386)
- [LDN 193189 co-treated with 4-(5-benzo(1,3)dioxol-5-yl-4-pyridin-2-yl-1H-imidazol-2-yl)benzamide co-treated with FGF2 protein] results in decreased expression of ESRP1 protein (PMID 37664457)
- [NOG protein co-treated with entinostat co-treated with dorsomorphin co-treated with 4-(5-benzo(1,3)dioxol-5-yl-4-pyridin-2-yl-1H-imidazol-2-yl)benzamide] results in increased expression of ESRP1 mRNA (PMID 27188386)
- [NOG protein co-treated with Panobinostat co-treated with dorsomorphin co-treated with 4-(5-benzo(1,3)dioxol-5-yl-4-pyridin-2-yl-1H-imidazol-2-yl)benzamide] results in increased expression of ESRP1 mRNA (PMID 27188386)
- [NOG protein co-treated with trichostatin A co-treated with dorsomorphin co-treated with 4-(5-benzo(1,3)dioxol-5-yl-4-pyridin-2-yl-1H-imidazol-2-yl)benzamide] results in increased expression of ESRP1 mRNA (PMID 27188386)
- [NOG protein co-treated with Valproic Acid co-treated with dorsomorphin co-treated with 4-(5-benzo(1,3)dioxol-5-yl-4-pyridin-2-yl-1H-imidazol-2-yl)benzamide] results in increased expression of ESRP1 mRNA (PMID 27188386)
- [NOG protein co-treated with entinostat co-treated with dorsomorphin co-treated with 4-(5-benzo(1,3)dioxol-5-yl-4-pyridin-2-yl-1H-imidazol-2-yl)benzamide] results in increased expression of ESRP2 mRNA (PMID 27188386)
- [NOG protein co-treated with mercuric bromide co-treated with dorsomorphin co-treated with 4-(5-benzo(1,3)dioxol-5-yl-4-pyridin-2-yl-1H-imidazol-2-yl)benzamide] results in increased expression of ESRP2 mRNA (PMID 27188386)
- [NOG protein co-treated with Panobinostat co-treated with dorsomorphin co-treated with 4-(5-benzo(1,3)dioxol-5-yl-4-pyridin-2-yl-1H-imidazol-2-yl)benzamide] results in increased expression of ESRP2 mRNA (PMID 27188386)
- [NOG protein co-treated with Phenylmercuric Acetate co-treated with dorsomorphin co-treated with 4-(5-benzo(1,3)dioxol-5-yl-4-pyridin-2-yl-1H-imidazol-2-yl)benzamide] results in increased expression of ESRP2 mRNA (PMID 27188386)
- [NOG protein co-treated with trichostatin A co-treated with dorsomorphin co-treated with 4-(5-benzo(1,3)dioxol-5-yl-4-pyridin-2-yl-1H-imidazol-2-yl)benzamide] results in increased expression of ESRP2 mRNA (PMID 27188386)
- [NOG protein co-treated with Valproic Acid co-treated with dorsomorphin co-treated with 4-(5-benzo(1,3)dioxol-5-yl-4-pyridin-2-yl-1H-imidazol-2-yl)benzamide] results in increased expression of ESRP2 mRNA (PMID 27188386)
- [NOG protein co-treated with Phenylmercuric Acetate co-treated with dorsomorphin co-treated with 4-(5-benzo(1,3)dioxol-5-yl-4-pyridin-2-yl-1H-imidazol-2-yl)benzamide] results in increased expression of ESRRG mRNA (PMID 27188386)
- [NOG protein co-treated with Valproic Acid co-treated with dorsomorphin co-treated with 4-(5-benzo(1,3)dioxol-5-yl-4-pyridin-2-yl-1H-imidazol-2-yl)benzamide] results in increased expression of ESRRG mRNA (PMID 27188386)
- [NOG protein co-treated with Vorinostat co-treated with dorsomorphin co-treated with 4-(5-benzo(1,3)dioxol-5-yl-4-pyridin-2-yl-1H-imidazol-2-yl)benzamide] results in increased expression of ESRRG mRNA (PMID 27188386)
- [NOG protein co-treated with Phenylmercuric Acetate co-treated with dorsomorphin co-treated with 4-(5-benzo(1,3)dioxol-5-yl-4-pyridin-2-yl-1H-imidazol-2-yl)benzamide] results in increased expression of ESYT2 mRNA (PMID 27188386)
- [NOG protein co-treated with trichostatin A co-treated with dorsomorphin co-treated with 4-(5-benzo(1,3)dioxol-5-yl-4-pyridin-2-yl-1H-imidazol-2-yl)benzamide] results in increased expression of ESYT2 mRNA (PMID 27188386)
- [NOG protein co-treated with Valproic Acid co-treated with dorsomorphin co-treated with 4-(5-benzo(1,3)dioxol-5-yl-4-pyridin-2-yl-1H-imidazol-2-yl)benzamide] results in increased expression of ESYT2 mRNA (PMID 27188386)
- [NOG protein co-treated with entinostat co-treated with dorsomorphin co-treated with 4-(5-benzo(1,3)dioxol-5-yl-4-pyridin-2-yl-1H-imidazol-2-yl)benzamide] results in increased expression of ESYT3 mRNA (PMID 27188386)
- [NOG protein co-treated with p-Chloromercuribenzoic Acid co-treated with dorsomorphin co-treated with 4-(5-benzo(1,3)dioxol-5-yl-4-pyridin-2-yl-1H-imidazol-2-yl)benzamide] results in decreased expression of ETAA1 mRNA (PMID 27188386)
- [LDN 193189 co-treated with 4-(5-benzo(1,3)dioxol-5-yl-4-pyridin-2-yl-1H-imidazol-2-yl)benzamide co-treated with FGF2 protein] results in decreased expression of ETF1 protein (PMID 37664457)
- [LDN 193189 co-treated with 4-(5-benzo(1,3)dioxol-5-yl-4-pyridin-2-yl-1H-imidazol-2-yl)benzamide co-treated with FGF2 protein] results in increased expression of ETFA protein (PMID 37664457)
- [NOG protein co-treated with Phenylmercuric Acetate co-treated with dorsomorphin co-treated with 4-(5-benzo(1,3)dioxol-5-yl-4-pyridin-2-yl-1H-imidazol-2-yl)benzamide] results in decreased expression of ETFBKMT mRNA (PMID 27188386)
- [NOG protein co-treated with Phenylmercuric Acetate co-treated with dorsomorphin co-treated with 4-(5-benzo(1,3)dioxol-5-yl-4-pyridin-2-yl-1H-imidazol-2-yl)benzamide] results in increased expression of ETFDH mRNA (PMID 27188386)
- [NOG protein co-treated with Valproic Acid co-treated with dorsomorphin co-treated with 4-(5-benzo(1,3)dioxol-5-yl-4-pyridin-2-yl-1H-imidazol-2-yl)benzamide] results in increased expression of ETFDH mRNA (PMID 27188386)
- [NOG protein co-treated with trichostatin A co-treated with dorsomorphin co-treated with 4-(5-benzo(1,3)dioxol-5-yl-4-pyridin-2-yl-1H-imidazol-2-yl)benzamide] results in decreased expression of ETFRF1 mRNA (PMID 27188386)
- [NOG protein co-treated with Valproic Acid co-treated with dorsomorphin co-treated with 4-(5-benzo(1,3)dioxol-5-yl-4-pyridin-2-yl-1H-imidazol-2-yl)benzamide] results in increased expression of ETHE1 mRNA (PMID 27188386)
- [NOG protein co-treated with entinostat co-treated with dorsomorphin co-treated with 4-(5-benzo(1,3)dioxol-5-yl-4-pyridin-2-yl-1H-imidazol-2-yl)benzamide] results in increased expression of ETNK1 mRNA (PMID 27188386)
- [NOG protein co-treated with mercuric bromide co-treated with dorsomorphin co-treated with 4-(5-benzo(1,3)dioxol-5-yl-4-pyridin-2-yl-1H-imidazol-2-yl)benzamide] results in increased expression of ETNK1 mRNA (PMID 27188386)
- [NOG protein co-treated with methylmercuric chloride co-treated with dorsomorphin co-treated with 4-(5-benzo(1,3)dioxol-5-yl-4-pyridin-2-yl-1H-imidazol-2-yl)benzamide] results in increased expression of ETNK1 mRNA (PMID 27188386)
- [NOG protein co-treated with Panobinostat co-treated with dorsomorphin co-treated with 4-(5-benzo(1,3)dioxol-5-yl-4-pyridin-2-yl-1H-imidazol-2-yl)benzamide] results in increased expression of ETNK1 mRNA (PMID 27188386)
- [NOG protein co-treated with Phenylmercuric Acetate co-treated with dorsomorphin co-treated with 4-(5-benzo(1,3)dioxol-5-yl-4-pyridin-2-yl-1H-imidazol-2-yl)benzamide] results in increased expression of ETNK1 mRNA (PMID 27188386)
- [NOG protein co-treated with trichostatin A co-treated with dorsomorphin co-treated with 4-(5-benzo(1,3)dioxol-5-yl-4-pyridin-2-yl-1H-imidazol-2-yl)benzamide] results in increased expression of ETNK1 mRNA (PMID 27188386)
- [NOG protein co-treated with Valproic Acid co-treated with dorsomorphin co-treated with 4-(5-benzo(1,3)dioxol-5-yl-4-pyridin-2-yl-1H-imidazol-2-yl)benzamide] results in increased expression of ETNK1 mRNA (PMID 27188386)
- [NOG protein co-treated with Vorinostat co-treated with dorsomorphin co-treated with 4-(5-benzo(1,3)dioxol-5-yl-4-pyridin-2-yl-1H-imidazol-2-yl)benzamide] results in increased expression of ETNK1 mRNA (PMID 27188386)
- [NOG protein co-treated with entinostat co-treated with dorsomorphin co-treated with 4-(5-benzo(1,3)dioxol-5-yl-4-pyridin-2-yl-1H-imidazol-2-yl)benzamide] results in increased expression of ETNPPL mRNA (PMID 27188386)
- [NOG protein co-treated with Valproic Acid co-treated with dorsomorphin co-treated with 4-(5-benzo(1,3)dioxol-5-yl-4-pyridin-2-yl-1H-imidazol-2-yl)benzamide] results in increased expression of ETNPPL mRNA (PMID 27188386)
- [NOG protein co-treated with belinostat co-treated with dorsomorphin co-treated with 4-(5-benzo(1,3)dioxol-5-yl-4-pyridin-2-yl-1H-imidazol-2-yl)benzamide] results in increased expression of ETS1 mRNA (PMID 27188386)
- [NOG protein co-treated with mercuric bromide co-treated with dorsomorphin co-treated with 4-(5-benzo(1,3)dioxol-5-yl-4-pyridin-2-yl-1H-imidazol-2-yl)benzamide] results in increased expression of ETS1 mRNA (PMID 27188386)
- [NOG protein co-treated with Panobinostat co-treated with dorsomorphin co-treated with 4-(5-benzo(1,3)dioxol-5-yl-4-pyridin-2-yl-1H-imidazol-2-yl)benzamide] results in increased expression of ETS1 mRNA (PMID 27188386)
- [NOG protein co-treated with Phenylmercuric Acetate co-treated with dorsomorphin co-treated with 4-(5-benzo(1,3)dioxol-5-yl-4-pyridin-2-yl-1H-imidazol-2-yl)benzamide] results in increased expression of ETS1 mRNA (PMID 27188386)
- [NOG protein co-treated with trichostatin A co-treated with dorsomorphin co-treated with 4-(5-benzo(1,3)dioxol-5-yl-4-pyridin-2-yl-1H-imidazol-2-yl)benzamide] results in increased expression of ETS1 mRNA (PMID 27188386)
- [NOG protein co-treated with Valproic Acid co-treated with dorsomorphin co-treated with 4-(5-benzo(1,3)dioxol-5-yl-4-pyridin-2-yl-1H-imidazol-2-yl)benzamide] results in increased expression of ETS1 mRNA (PMID 27188386)
- [NOG protein co-treated with Vorinostat co-treated with dorsomorphin co-treated with 4-(5-benzo(1,3)dioxol-5-yl-4-pyridin-2-yl-1H-imidazol-2-yl)benzamide] results in increased expression of ETS1 mRNA (PMID 27188386)
- [NOG protein co-treated with Panobinostat co-treated with dorsomorphin co-treated with 4-(5-benzo(1,3)dioxol-5-yl-4-pyridin-2-yl-1H-imidazol-2-yl)benzamide] results in decreased expression of ETV1 mRNA (PMID 27188386)
- [NOG protein co-treated with Phenylmercuric Acetate co-treated with dorsomorphin co-treated with 4-(5-benzo(1,3)dioxol-5-yl-4-pyridin-2-yl-1H-imidazol-2-yl)benzamide] results in decreased expression of ETV1 mRNA (PMID 27188386)
- [NOG protein co-treated with trichostatin A co-treated with dorsomorphin co-treated with 4-(5-benzo(1,3)dioxol-5-yl-4-pyridin-2-yl-1H-imidazol-2-yl)benzamide] results in decreased expression of ETV1 mRNA (PMID 27188386)
- [NOG protein co-treated with Valproic Acid co-treated with dorsomorphin co-treated with 4-(5-benzo(1,3)dioxol-5-yl-4-pyridin-2-yl-1H-imidazol-2-yl)benzamide] results in decreased expression of ETV1 mRNA (PMID 27188386)
- [NOG protein co-treated with entinostat co-treated with dorsomorphin co-treated with 4-(5-benzo(1,3)dioxol-5-yl-4-pyridin-2-yl-1H-imidazol-2-yl)benzamide] results in increased expression of ETV4 mRNA (PMID 27188386)
- [NOG protein co-treated with trichostatin A co-treated with dorsomorphin co-treated with 4-(5-benzo(1,3)dioxol-5-yl-4-pyridin-2-yl-1H-imidazol-2-yl)benzamide] results in decreased expression of ETV5 mRNA (PMID 27188386)
- [NOG protein co-treated with Valproic Acid co-treated with dorsomorphin co-treated with 4-(5-benzo(1,3)dioxol-5-yl-4-pyridin-2-yl-1H-imidazol-2-yl)benzamide] results in decreased expression of ETV5 mRNA (PMID 27188386)
- [NOG protein co-treated with trichostatin A co-treated with dorsomorphin co-treated with 4-(5-benzo(1,3)dioxol-5-yl-4-pyridin-2-yl-1H-imidazol-2-yl)benzamide] results in decreased expression of ETV6 mRNA (PMID 27188386)
- [NOG protein co-treated with Phenylmercuric Acetate co-treated with dorsomorphin co-treated with 4-(5-benzo(1,3)dioxol-5-yl-4-pyridin-2-yl-1H-imidazol-2-yl)benzamide] results in increased expression of EVA1B mRNA (PMID 27188386)
- [NOG protein co-treated with mercuric bromide co-treated with dorsomorphin co-treated with 4-(5-benzo(1,3)dioxol-5-yl-4-pyridin-2-yl-1H-imidazol-2-yl)benzamide] results in decreased expression of EVC2 mRNA (PMID 27188386)
- [NOG protein co-treated with Phenylmercuric Acetate co-treated with dorsomorphin co-treated with 4-(5-benzo(1,3)dioxol-5-yl-4-pyridin-2-yl-1H-imidazol-2-yl)benzamide] results in decreased expression of EVC2 mRNA (PMID 27188386)
- [NOG protein co-treated with Phenylmercuric Acetate co-treated with dorsomorphin co-treated with 4-(5-benzo(1,3)dioxol-5-yl-4-pyridin-2-yl-1H-imidazol-2-yl)benzamide] results in decreased expression of EVL mRNA (PMID 27188386)
- [NOG protein co-treated with trichostatin A co-treated with dorsomorphin co-treated with 4-(5-benzo(1,3)dioxol-5-yl-4-pyridin-2-yl-1H-imidazol-2-yl)benzamide] results in decreased expression of EWSR1 mRNA (PMID 27188386)
- [NOG protein co-treated with Vorinostat co-treated with dorsomorphin co-treated with 4-(5-benzo(1,3)dioxol-5-yl-4-pyridin-2-yl-1H-imidazol-2-yl)benzamide] results in decreased expression of EWSR1 mRNA (PMID 27188386)
- [NOG protein co-treated with mercuric bromide co-treated with dorsomorphin co-treated with 4-(5-benzo(1,3)dioxol-5-yl-4-pyridin-2-yl-1H-imidazol-2-yl)benzamide] results in decreased expression of EXD3 mRNA (PMID 27188386)
- [NOG protein co-treated with Phenylmercuric Acetate co-treated with dorsomorphin co-treated with 4-(5-benzo(1,3)dioxol-5-yl-4-pyridin-2-yl-1H-imidazol-2-yl)benzamide] results in decreased expression of EXD3 mRNA (PMID 27188386)
- [NOG protein co-treated with Valproic Acid co-treated with dorsomorphin co-treated with 4-(5-benzo(1,3)dioxol-5-yl-4-pyridin-2-yl-1H-imidazol-2-yl)benzamide] results in decreased expression of EXD3 mRNA (PMID 27188386)
- [NOG protein co-treated with Valproic Acid co-treated with dorsomorphin co-treated with 4-(5-benzo(1,3)dioxol-5-yl-4-pyridin-2-yl-1H-imidazol-2-yl)benzamide] results in decreased expression of EXO5 mRNA (PMID 27188386)
- [LDN 193189 co-treated with 4-(5-benzo(1,3)dioxol-5-yl-4-pyridin-2-yl-1H-imidazol-2-yl)benzamide co-treated with FGF2 protein] results in increased expression of EXOC4 protein (PMID 37664457)
- [NOG protein co-treated with Valproic Acid co-treated with dorsomorphin co-treated with 4-(5-benzo(1,3)dioxol-5-yl-4-pyridin-2-yl-1H-imidazol-2-yl)benzamide] results in increased expression of EXOC4 mRNA (PMID 27188386)
- [NOG protein co-treated with trichostatin A co-treated with dorsomorphin co-treated with 4-(5-benzo(1,3)dioxol-5-yl-4-pyridin-2-yl-1H-imidazol-2-yl)benzamide] results in decreased expression of EXOC5 mRNA (PMID 27188386)
- [NOG protein co-treated with Valproic Acid co-treated with dorsomorphin co-treated with 4-(5-benzo(1,3)dioxol-5-yl-4-pyridin-2-yl-1H-imidazol-2-yl)benzamide] results in decreased expression of EXOC5 mRNA (PMID 27188386)
- [NOG protein co-treated with trichostatin A co-treated with dorsomorphin co-treated with 4-(5-benzo(1,3)dioxol-5-yl-4-pyridin-2-yl-1H-imidazol-2-yl)benzamide] results in decreased expression of EXOC6 mRNA (PMID 27188386)
- [NOG protein co-treated with p-Chloromercuribenzoic Acid co-treated with dorsomorphin co-treated with 4-(5-benzo(1,3)dioxol-5-yl-4-pyridin-2-yl-1H-imidazol-2-yl)benzamide] results in decreased expression of EXOC7 mRNA (PMID 27188386)
- [NOG protein co-treated with Valproic Acid co-treated with dorsomorphin co-treated with 4-(5-benzo(1,3)dioxol-5-yl-4-pyridin-2-yl-1H-imidazol-2-yl)benzamide] results in decreased expression of EXOC7 mRNA (PMID 27188386)
- [LDN 193189 co-treated with 4-(5-benzo(1,3)dioxol-5-yl-4-pyridin-2-yl-1H-imidazol-2-yl)benzamide co-treated with FGF2 protein] results in decreased expression of EXOSC5 protein (PMID 37664457)
- [NOG protein co-treated with entinostat co-treated with dorsomorphin co-treated with 4-(5-benzo(1,3)dioxol-5-yl-4-pyridin-2-yl-1H-imidazol-2-yl)benzamide] results in increased expression of EXOSC6 mRNA (PMID 27188386)
- [LDN 193189 co-treated with 4-(5-benzo(1,3)dioxol-5-yl-4-pyridin-2-yl-1H-imidazol-2-yl)benzamide co-treated with FGF2 protein] results in increased expression of EXOSC8 protein (PMID 37664457)
